Antioxidant Therapy and Antioxidant-Related Bionanomaterials in Diabetic Wound Healing
Antioxidant Therapy and Antioxidant-Related Bionanomaterials in Diabetic Wound Healing. Wenqian Zhang, et al. Front Bioeng Biotechnol. 2021;9:707479. PMC8264455, F1

Nrf2 pathway and related antioxidant therapy. Nrf2 pathway and related antioxidant therapy. This figure shows the activation of the Nrf2 pathway and effects of antioxidant therapy targeting this pathway. Under unstressed conditions, Keap1 interacts with Nrf2 and the cell’s actin cytoskeleton to keep Nrf2 inactive in the cytoplasm and promote ubiquitination and degradation of Nrf2. Oxidative stress causes Nrf2 to detach from Keap1 and translocate to the nucleus where it heterodimerizes with Maf. The Nrf2-Maf heterodimer binds to ARE to induce the expression of antioxidant and metabolic genes including NQO1, MnSOD, HO-1, GCL, and GSTs. Oxidative stress can be regulated by activating the Nrf2 pathway. siKeap1 downregulates the levels of Keap1 by incorporating into an RNA-induced silencing complex (RISC) and inducing degradation of the complementary mRNA of Keap1. Nrf2 activators, such as SF, CA, DMF, RTA408 and genistein, stimulate the Nrf2 pathway and ameliorate oxidative stress.

Text mining of the figure suggests these Homo sapiens genes: KEAP1, MAF, SF
Text mining of the figure suggests these Mus musculus genes: Keap1, Maf, 106821731
